Drug: Cholecalciferol (JP18/USP)
KEGG drug D00188
Also called: Colecalciferol (INN); Vitamin D3; Delta-D (TN)

Properties
  Formula: C27H44O
  Exact mass: 384.3392
  Mol weight: 384.64

Efficacy
  Antirachitic, Vitamin D receptor agonist

Targets
  NR1I1 (VDR)

Pathways of the targets
  Endocrine and other factor-regulated calcium reabsorption (hsa04961)
  Mineral absorption (hsa04978)

Class
  Gastrointestinal agent
  DG01607  Vitamin D derivatives

Classification
  Anatomical Therapeutic Chemical (ATC) classification > A ALIMENTARY TRACT AND METABOLISM > A11 VITAMINS > A11C VITAMIN A AND D, INCL. COMBINATIONS OF THE TWO > A11CC Vitamin D and analogues > A11CC05 Colecalciferol
  Classification of Japanese OTC drugs > Nourishing tonics and health supplements > 33 Vitamin D based drugs
  Risk category of Japanese OTC drugs > Second-class OTC drugs > Inorganic and organic chemicals > Ergocalciferol or Cholecalciferol
  Risk category of Japanese OTC drugs > Third-class OTC drugs > Inorganic and organic chemicals > Ergocalciferol
  Drug groups > Gastrointestinal agent > DG01607  Vitamin D derivatives
  Target-based classification of drugs > Nuclear receptors > Thyroid hormone like receptors > Vitamin D3 like receptor > NR1I1 (VDR)
  Drugs listed in the Japanese Pharmacopoeia > Chemicals

Comment
  Same as: C05443
  ATC code: A11CC05
  Product (mixture): D10841<US> D12590<JP>

Cross-references
  CAS: 67-97-0
  PubChem: 7847256
  LigandBox: D00188
  NIKKAJI: J2.367A
